microRNA: hsa-miR-6817-5p
Species: Homo sapiens
Database: miRTarBase
Content: experimentally tested microRNA to target interactions; genes are those of the organism named

Weak evidence from HITS-CLIP, PMID 19536157 (7):
- EPB41 (erythrocyte membrane protein band 4.1)
- SHROOM3 (shroom family member 3)
- TMEM132E-DT (TMEM132E divergent transcript)
- PPM1F (protein phosphatase, Mg2+/Mn2+ dependent 1F)
- GTPBP4 (GTP binding protein 4)
- HOXD9 (homeobox D9)
- DGAT1 (diacylglycerol O-acyltransferase 1)

Weak evidence from HITS-CLIP, PMID 23313552 (7):
- C15orf40 (chromosome 15 open reading frame 40)
- EEIG2 (EEIG family member 2)
- NUP210 (nucleoporin 210)
- PVR (PVR cell adhesion molecule)
- TLCD5 (TLC domain containing 5)
- ZNF117 (zinc finger protein 117)
- ZNF865 (zinc finger protein 865)

Weak evidence from HITS-CLIP, PMID 23824327 (17):
AGO3 ANGEL2 ARSL ICA1L ISCA2 KCNK5 LEMD2 LENG9 MAP3K2 PLCL1 PNPLA3 PRKAB1 SVOP TADA2A ZNF546 ZNF592 ZNF85

Weak evidence from HITS-CLIP, PMID 24906430 (1):
RAB7A

Weak evidence from HITS-CLIP, PMID 27418678 (1):
- RAD50 (RAD50 double strand break repair protein)

Weak evidence from HITS-CLIP, PMID 28735896 (1):
- ZNF106 (zinc finger protein 106)

Weak evidence from PAR-CLIP, PMID 20371350 (6):
RPL24, TTC33, GOLGA4, MRPL19, KHSRP, QKI

Weak evidence from PAR-CLIP, PMID 21572407 (6):
BOC, C19orf47, CCNG1, FRAT2, RBM38, RXRA

Weak evidence from PAR-CLIP, PMID 22012620 (4):
- DCP2 (decapping mRNA 2)
- SYNGR1 (synaptogyrin 1)
- RIC8A (RIC8 guanine nucleotide exchange factor A)
- C1orf56 (chromosome 1 open reading frame 56)

Weak evidence from PAR-CLIP, PMID 22100165 (4):
CASS4 ELAVL1 FGF7 SLC7A14

Weak evidence from PAR-CLIP, PMID 22291592 (2):
- TMEM81 (transmembrane protein 81)
- REPS2 (RALBP1 associated Eps domain containing 2)

Weak evidence from PAR-CLIP, PMID 23446348 (3):
USP9X, ARHGAP42, CTC1

Weak evidence from PAR-CLIP, PMID 23592263 (5):
CELF1, EDN1, ENDOD1, PALS1, UNC119B

Weak evidence from PAR-CLIP, PMID 23708386 (2):
EDN3, EIPR1

Weak evidence from PAR-CLIP, PMID 24398324 (2):
- CAPZA1 (capping actin protein of muscle Z-line subunit alpha 1)
- TMED4 (transmembrane p24 trafficking protein 4)

Weak evidence from PAR-CLIP, PMID 26701625 (5):
HSPG2 NFIC NUP98 SBK1 TBL3

Weak evidence from PAR-CLIP, PMID 27292025 (3):
DAD1, RAPGEF1, RERE
